Reaction: Membrane LPS mixture min (MNXM1092725) [side 1] = Membrane LPS mixture min (MNXM1092725) [side 2]
Mass and charge balanced. Transport between compartments.
Compounds:
- Membrane LPS mixture min (MNXM1092725; biggM:colipaOAmin)

The same reaction in each source database:
- BiGG: Membrane LPS mixture min [model boundary] = Membrane LPS mixture min [extracellular]

Names: Membrane LPS mixture Exchange min

Source identifiers: BiGG EX_colipaOAmin_e
MetaNetX MNXR156728
